Data on one enzyme class from the literature (BRENDA) (part 2 of 2)

Miller, E.N.; Jarboe, L.R.; Turner, P.C.; Pharkya, P.; Yomano, L.P.; York, S.W.; Nunn, D.; Shanmugam, K.T.; Ingram, L.O. Furfural inhibits growth by limiting sulfur assimilation in ethanologenic Escherichia coli strain LY180 (2009), Appl. Environ. Microbiol., 75, 6132-6141.
Organisms: Escherichia coli, Escherichia coli LY180
Natural substrates and products: sulfite + NADPH => sulfide + NADP+ + H2O [Escherichia coli, Escherichia coli LY180]
Cofactors: NADPH [Escherichia coli]
Function: physiological function (furfural inhibits sulfate assimilation by interfering with the reduction of sulfite by CysIJ) [Escherichia coli]

Askenasy, I.; Pennington, J.M.; Tao, Y.; Marshall, A.G.; Young, N.L.; Shang, W.; Stroupe, M.E. The N-terminal domain of Escherichia coli assimilatory NADPH-sulfite reductase hemoprotein is an oligomerization domain that mediates holoenzyme assembly (2015), J. Biol. Chem., 290, 19319-19333 .
Organisms: Escherichia coli
Cofactors: [4Fe-4S]-center
Function: metabolism (the alpha8beta4 SiR holoenzyme assembles through the N-terminus of flavin-binding flavoprotein SiRFP and the NADPH binding domain of iron-containing hemoprotein SiRHP. Apo-SiRHP forms a homotetramer, also dependent on its N-terminus, that is unable to assemble with SiRFP)
Variants: R83S (mutant is unable to bind flavoprotein SiRFP)
Subunits: multimer (octamer of alpha subunit SiRFP, plus 4 * * 64000, beta-subunit SiRHP, calculated)
Molecular weight: 660 Da (PAGE, octamer of alpha subunit SiRFP); 800 Da (PAGE, holoenzyme)

Gholami-Shabani, M.; Shams-Ghahfarokhi, M.; Gholami-Shabani, Z.; Akbarzadeh, A.; Riazi, G.; Ajdari, S.; Amani, A.; Razzaghi-Abyaneh, M. Enzymatic synthesis of gold nanoparticles using sulfite reductase purified from Escherichia coli A green eco-friendly approach (2015), Process Biochem., 50, 1076-1085 .
Organisms: Escherichia coli, Escherichia coli PTCC 1330
Subunits: dimer (1 * 75000 plus 1 * 41000, SDS-PAGE) [Escherichia coli]
Molecular weight: 116000 Da (gel filtration) [Escherichia coli]
Application: synthesis (cell-free synthesis of gold nanoparticles using NADPH-dependent sulfitereductase. The nanoparticles are spherical with an average size of 10 nm and a zeta potential of -30. Gold nanoparticles show strong antifungal activity toward a wide range of human pathogenic fungi) [Escherichia coli]

Askenasy, I.; Murray, D.T.; Andrews, R.M.; Uversky, V.N.; He, H.; Stroupe, M.E. Structure-function relationships in the oligomeric NADPH-dependent assimilatory sulfite reductase (2018), Biochemistry, 57, 3764-3772 .
Organisms: Escherichia coli
Natural substrates and products: sulfite + 3 NADPH + 3 H+ -> hydrogen sulfide + 3 NADP+ + 3 H2O (essential enzyme in the global sulfur cycle)
Substrates and products: sulfite + 3 NADPH + 3 H+ -> hydrogen sulfide + 3 NADP+ + 3 H2O
Function: physiological function (essential enzyme in the global sulfur cycle)
Variants: F496D (variants of the flavin binding reductase (SiRFP) shows reduced activity compared to that of the wild-type enzyme); V500D (variant of the flavin binding reductase (SiRFP) binds NADP+ with an affinity similar to that of wild-type enzyme. The variant is reduced by about 60% in its ability to transfer electrons to the iron-containing oxidase (SiRHP).); Y101A (variants of the flavin binding reductase (SiRFP) shows reduced activity compared to that of the wild-type enzyme)
Subunits: dodecamer (NADPH-dependent assimilatory sulfite reductase (SiR) is composed of two subunits. One is a multidomain flavin binding reductase (SiRFP) and the other an iron-containing oxidase (SiRHP). Tight binding between SiRFP and SiRHP is incompatible with the electron transfer-competent interface, suggesting that the dodecameric holoenzyme consists of four SiRFP/SiRHP heterodimers and four free SiRFP molecules. Six electrons come two at a time from three NADPH cofactors to complete catalysis, which means that SiRHP must interact with SiRFP three times for every SO3(2-) that binds)
Cloning: expressed in LMG194 Escherichia coli cells

Cepeda, M.R.; McGarry, L.; Pennington, J.M.; Krzystek, J.; Stroupe, M.E. The role of extended Fe4S4 cluster ligands in mediating sulfite reductase hemoprotein activity (2018), Biochim. Biophys. Acta Proteins Proteom., 1866, 933-940 .
Organisms: Escherichia coli, Escherichia coli K12
Natural substrates and products: sulfite + 3 NADPH + 3 H+ -> hydrogen sulfide + 3 NADP+ + 3 H2O [Escherichia coli, Escherichia coli K12]
Cofactors: siroheme (siroheme-containing subunit of the multimeric hemoflavoprotein NADPH-dependent sulfite reductase. Siroheme is an iron-containing isobacteriochlorin, that does not work alone but is covalently coupled to a Fe4S4 cluster through one of the cluster's ligands) [Escherichia coli]
Variants: F437A (the variant is more reactive when reduced chemically, likely because the chemical reductant has superior access to the active site, the variant is also more active as part of the dodecamer) [Escherichia coli]; M444A (the variant is more reactive when reduced chemically, likely because the chemical reductant has superior access to the active site, the variant is not more active as part of the dodecamer) [Escherichia coli]

Nguyen, P.T.; Toh-E, A.; Nguyen, N.H.; Imanishi-Shimizu, Y.; Watanabe, A.; Kamei, K.; Shimizu, K. Identification and characterization of a sulfite reductase gene and new insights regarding the sulfur-containing amino acid metabolism in the basidiomycetous yeast Cryptococcus neoformans (2021), Curr. Genet., 67, 115-128 .
Organisms: Cryptococcus neoformans var. neoformans, Cryptococcus neoformans var. neoformans ATCC MYA-565, Cryptococcus neoformans var. neoformans JEC21
Substrates and products: the enzyme catalyzes the reduction of sulfite to sulfide [Cryptococcus neoformans var. neoformans, Cryptococcus neoformans var. neoformans ATCC MYA-565, Cryptococcus neoformans var. neoformans JEC21]
Function: metabolism (the enzyme encoded by MET10 is involved in the sulfur metabolic pathway in the sulfur assimilation of Cryptococcus neoformans, overview. Sulfate is used by the active MET3, MET14, MET5, and MET10 genes in the sulfate assimilation pathway) [Cryptococcus neoformans var. neoformans]
Variants: construction of large scale amounts of random T-DNA-inserted mutants, identification of a knockout mutant DELTAMet10 [Cryptococcus neoformans var. neoformans]
Subunits: heterodimer [Cryptococcus neoformans var. neoformans]
Cloning: gene MET10, DNA and amino acid sequence determination and analysis [Cryptococcus neoformans var. neoformans]

Tavolieri, A.M.; Murray, D.T.; Askenasy, I.; Pennington, J.M.; McGarry, L.; Stanley, C.B.; Stroupe, M.E. NADPH-dependent sulfite reductase flavoprotein adopts an extended conformation unique to this diflavin reductase (2019), J. Struct. Biol., 205, 170-179 .
Organisms: Escherichia coli
Natural substrates and products: sulfite + 3 NADPH + 3 H+ -> hydrogen sulfide + 3 NADP+ + 3 H2O
Substrates and products: sulfite + 3 NADPH + 3 H+ -> hydrogen sulfide + 3 NADP+ + 3 H2O (the electron transfer occurs via multiple pathways, bypassing the need for electrons to move intra-molecularly from the NADH to the FAD to the FMN and then in cis to SiRHP. In this way, SiR effectively raises the local concentration of electrons relative to SiRHP active sites to facilitate the full six electron reduction of SO32- to S2-)
Cofactors: FAD (flavoprotein. The electron transfer occurs via multiple pathways, bypassing the need for electrons to move intra-molecularly from the NADH to the FAD to the FMN and then in cis to SiRHP. In this way, SiR effectively raises the local concentration of electrons relative to SiRHP active sites to facilitate the full six electron reduction of SO32- to S2-)
Subunits: dodecamer

Murray, D.T.; Weiss, K.L.; Stanley, C.B.; Nagy, G.; Stroupe, M.E. Small-angle neutron scattering solution structures of NADPH-dependent sulfite reductase (2021), J. Struct. Biol., 213, 107724 .
Organisms: Escherichia coli
Natural substrates and products: sulfite + 3 NADPH + 3 H+ -> hydrogen sulfide + 3 NADP+ + 3 H2O
Subunits: dodecamer (the dodecameric complex of flavoprotein reductase subunits (SiRFP) and hemoprotein oxidase subunits (SiRHP). Small-angle neutron scattering solution structures of the interaction of SiRFP show, how both SiRHP binding to, and reduction of, SiRFP positions SiRFP for electron transfer between the subunits)

Enzyme: EC 1.8.1.2: assimilatory sulfite reductase (NADPH).
Miller 2009, Names used: CysIJ [Escherichia coli]
Askenasy 2015, Protein: cysI (P17846) (beta subunit, hemoprotein SiRHP)
Askenasy 2015, Names used: CysI (beta subunit, hemoprotein SiRHP)
Askenasy 2018, Names used: NADPH-dependent assimilatory sulfite reductase; SIR
Cepeda 2018, Protein: cysI (P17846) (sulfite reductase [NADPH] hemoprotein beta-component) [Escherichia coli, Escherichia coli K12]
Cepeda 2018, Names used: NADPH-dependent sulfite reductase [Escherichia coli]; SiR/SiRHP [Escherichia coli]
Nguyen 2021, Protein: CNG03990 (Q5KDH3) (Filobasidiella neoformans, serotype D) [Cryptococcus neoformans var. neoformans, Cryptococcus neoformans var. neoformans ATCC MYA-565, Cryptococcus neoformans var. neoformans JEC21]
Nguyen 2021, Names used: CNG03990 [Cryptococcus neoformans var. neoformans]; MET10 [Cryptococcus neoformans var. neoformans]; sulfite reductase [Cryptococcus neoformans var. neoformans]
Tavolieri 2019, Protein: cysJ (W8SX42) (W8SX42: SiRFP, sulfite reductase [NADPH] flavoprotein alpha-component (cysJ))
Tavolieri 2019, Names used: NADPH-dependent sulfite reductase
Murray 2021, Protein: cysJ (W8SX42), cysI (P17846) (W8SX42: SiRFP, sulfite reductase [NADPH] flavoprotein alpha-component (cysJ), P17846: SiRHP, sulfite reductase [NADPH] hemoprotein beta-component (cysI))
Murray 2021, Names used: NADPH-dependent sulfite reductase; SIR